MNXR172075: leukocyte elastase

Reaction: N-Succinyl-Ala-Ala-Ala (MNXM1099618) + 4-nitroaniline (MNXM2087) = N-Succinyl-Ala-Ala-Ala-p-nitroanilide (MNXM819666) + H2O (WATER)
Not balanced or not checked.
Compounds:
- N-Succinyl-Ala-Ala-Ala (MNXM1099618; sabiorkM:29933)
- 4-nitroaniline (MNXM2087; chebi:17064), C6H6N2O2, charge 0, SMILES NC1=CC=C([N+](=O)[O-])C=C1
- N-Succinyl-Ala-Ala-Ala-p-nitroanilide (MNXM819666; sabiorkM:29934), C19H25N5O8, charge 0, SMILES C[C@H](N=C(O)[C@H](C)N=C(O)[C@H](C)N=C(O)CCC(=O)O)C(=O)NC1=CC=C([N+](=O)[O-])C=C1
- H2O (WATER; mnx:WATER), H2O, charge 0, SMILES [H]O[H]
EC numbers: 3.4.11; 3.4.21.37 (leukocyte elastase)

The same reaction in each source database:
- SABIO-RK 14175: H2O + N-Succinyl-Ala-Ala-Ala-p-nitroanilide = 4-Nitroaniline + N-Succinyl-Ala-Ala-Ala
